Enzyme: phenylalanine/tyrosine ammonia-lyase
EC 4.3.1.25
Class: Lyases > Carbon-nitrogen lyases > Ammonia-lyases
Systematic name: L-phenylalanine(or L-tyrosine):trans-cinnamate(or trans-p-hydroxycinnamate) ammonia-lyase
Also called: PTAL; bifunctional PAL

Reaction:
* (1) L-phenylalanine = trans-cinnamate + NH3
* (2) L-tyrosine = trans-p-hydroxycinnamate + NH3

Reactions in KEGG:
* alpha-Amino acid <=> 2,3-Ene acid + Ammonia (R06132)
* L-Tyrosine <=> 4-Coumarate + Ammonia (R00737)
* L-Phenylalanine <=> trans-Cinnamate + Ammonia (R00697)

Substrates:
* L-phenylalanine; L-tyrosine

Products:
* trans-cinnamate; NH3; trans-p-hydroxycinnamate

Pathways:
* Phenylalanine metabolism (map00360)
* Phenylpropanoid biosynthesis (map00940)
* Metabolic pathways (map01100)
* Biosynthesis of secondary metabolites (map01110)

Comment:
* This enzyme is a member of the aromatic amino acid lyase family, other members of which are EC 4.3.1.3 (histidine ammonia-lyase), EC 4.3.1.23 (tyrosine ammonia-lyase) and EC 4.3.1.24 (phenylalanine ammonia-lyase). The enzyme from some monocots, including maize, and from the yeast Rhodosporidium toruloides, deaminate L-phenylalanine and L-tyrosine with similar catalytic efficiency [3]. The enzyme contains the cofactor 3,5-dihydro-5-methylidene-4H-imidazol-4-one (MIO), which is common to this family [3]. This unique cofactor is formed autocatalytically by cyclization and dehydration of the three amino-acid residues alanine, serine and glycine [4].

Orthologs:
* phenylalanine/tyrosine ammonia-lyase (PTAL, K13064)

History:
* EC 4.3.1.25 created 2008 (EC 4.3.1.5 created 1965, part-incorporated 2008)

References:
* Rosler J et al. Maize phenylalanine ammonia-lyase has tyrosine ammonia-lyase activity. Plant Physiol 113:175-9 (1997) PMID:9008393
* Watts KT et al. Discovery of a substrate selectivity switch in tyrosine ammonia-lyase, a member of the aromatic amino acid lyase family. Chem Biol 13:1317-26 (2006) PMID:17185227
* Louie GV et al. Structural determinants and modulation of substrate specificity in phenylalanine-tyrosine ammonia-lyases. Chem Biol 13:1327-38 (2006) PMID:17185228
* Schwede TF et al. Crystal structure of histidine ammonia-lyase revealing a novel polypeptide modification as the catalytic electrophile. Biochemistry 38:5355-61 (1999) PMID:10220322
